CUP2 regulon
Saccharomyces cerevisiae S288c, YEASTRACT+

Systematic name: YGL166W
Product: Cup2p
Targets: 745 genes: 5 with DNA binding evidence, 745 with expression evidence, 5 with both
Sign: positive means that the factor raises the gene's expression

DNA footprinting (direct evidence; Gross 2000, PMID 10922376). Strain S288c. Condition: 100mM CuSO4. Genes positively regulated (1):
FET3

ChIP (direct evidence; Keller 2005, PMID 16278453). Strain S288c. Genes bound (1):
CUP1-1

FRAP (direct evidence; Karpova 2008, PMID 18218898). Strain S288c. Genes bound (2):
CUP1-1, CUP1-2

DNA footprinting (direct evidence; Gralla 1991, PMID 1924315). Strain S288c. Condition: in vitro. Genes bound (1):
SOD1

SMT Single molecule tracking (direct evidence; Ball 2016, PMID 27566148). Strain S288c. Condition: Copper stress. Genes bound (1):
CUP2

HaloTag-TF co-localization (direct evidence; Mehta 2018, PMID 30318444). Strain BY4741. Condition: SC medium. Genes bound (1):
CUP1-1

ChIP (direct evidence; Singh 2021, PMID 33257505). Strain S288C - synthetic histone H3/H4 mutant library strains. Condition: SC medium without trp, 10 min 0.5 mM CuCl2. Genes bound (1):
CUP1-1

Northern blot - wt vs TF mutant (indirect evidence; Carri 1991, PMID 1991520). Strain S288c. Condition: presence of copper. Genes positively regulated (1):
SOD1

Microarray analysis - wt vs TF mutant (indirect evidence; Reimand 2010, PMID 20385592). Strain S288c. Condition: YPD medium; mid-log phase. Genes positively regulated (1):
YDR034C-D

lacZ - wt vs TF mutant (indirect evidence; Gaspar-Cordeiro 2018, PMID 29604179). Strain BY4742. Condition: 2 mm CuSO4. Genes negatively regulated (1):
AFT1

RT-PCR - wt vs TF mutant (indirect evidence; Gaspar-Cordeiro 2018, PMID 29604179). Strain BY4742. Condition: SC medium + 2mM CuSO4. Genes negatively regulated (1):
TIS11

Western blot - wt vs mutant promoter sequence (indirect evidence; Gaspar-Cordeiro 2018, PMID 29604179). Strain BY4742. Condition: SC medium + 2mM CuSO4. Genes negatively regulated (1):
TIS11

RT-PCR - wt vs TF mutant (indirect evidence; Gaspar-Cordeiro 2018, PMID 29604179). Strain BY4742. Condition: SC medium + 2mM CuSO4. Genes positively regulated (1):
FET3

Western blot - wt vs mutant promoter sequence (indirect evidence; Gaspar-Cordeiro 2018, PMID 29604179). Strain BY4742. Condition: SC medium + 2mM CuSO4. Genes positively regulated (1):
FET3

Northern blot - wt vs TF mutant (indirect evidence; Thiele 1988, PMID 3043194). Strain DTY12. Condition: YPD medium + CuSO4. Genes positively regulated (2):
CUP1-1, CUP1-2

Beta-gal - wt vs TF mutant (indirect evidence; PMID 40816512). Strain BY4743. Condition: YPD medium. Genes negatively regulated (1):
CMK2

Beta-gal - wt vs TF mutant (indirect evidence; PMID 40816512). Strain BY4743. Condition: YPD medium + 0.2M CaCl2 (calcium stress). Genes positively regulated (1):
CMK2

Northern blot - wt vs TF mutant (indirect evidence; Culotta 1994, PMID 7929222). Strain S288c. Condition: minimal medium with copper (CuSO4). Genes positively regulated (1):
CRS5

Microarray analysis - wt vs TF overexpression (indirect evidence; Chua 2006, PMID 16880382). Condition: Cells grown in selective medium supplemented with 2% raffinose before induction with 2% galactose for 3 h. Genes negatively regulated (302):
PHO3, PHO5, AMN1, DTR1, GPX2, MIC12, MRPL37, MRPL27, CHA1, BIK1, ADY2, PGK1, IMG2, HXT15, HO, SFA1, NRP1, YDL144C, PSA1, KNH1, STP4, MCD1, GCV1, MRH1, RSM10,
TPI1, SWI5, NVJ3, HTA1, YDR239C, AMD2, MTH1, IPK1, HXT7, HXT6, HXT3, MRP1, NKP1, HPT1, CAD1, GPI17, GPI19, YHP1, SDC1, JIP4, GMC1, GIN4, HSP31, STL1, DSF1,
HXT13, SIT1, GLY1, UTR2, TIR1, FCY2, FCY22, VHR2, RAD51, DSE1, AGX1, SMX2, MDJ1, HSP12, HXT10, BLM10, MIC19, HXK1, RMR1, ZIP2, RRT6, AGA2, SCW11, ALK1, PMA1,
MSB2, DPC29, BUD9, YGR045C, MUP1, PDC6, CTT1, CLB6, MEP1, YGR122W, TDH3, RSM27, TOS2, YHB1, KEL2, ENO1, GND2, RAD2, WSC4, YHL012W, ETP1, YHR022C, YHR033W, BCD1, FSH1,
RTC3, MSR1, HXT4, HXT1, DSE2, SPO16, ENO2, FMO1, YHR213W, YHR214W, AIM20, RRT14, SIM1, QDR2, RPI1, FMC1, RGI2, GPP1, BAR1, FAA3, SQT1, HXT9, RFA3, FAR1, INO1,
GLG2, MEF2, CYC1, BUD4, TIM8, BAT2, JEN1, MIA40, ASH1, MCD4, NNR2, LTV1, MRPL31, CMC1, HAP4, HSL1, CWP2, CWP1, MDH1, FBA1, UIP5, MRPL20, RNP1, COX19, COX17,
NFG1, PDC1, YLR046C, MLO50, ERG3, GAL2, EMP70, YLR108C, AHP1, CCW12, ACE2, USB1, PDC5, TIS11, TAG1, YLR177W, EST1, RED1, CTS1, EXG1, ACO1, MRPL15, SPH1, SPO77, SMC6,
BDF1, INA1, MRPL4, YLR460C, PHO84, TSL1, AIM33, SUR7, AIM32, MRPL39, AIM34, PLB2, HXT2, ISF1, PGM2, REC114, FDO1, YIM1, MRPS8, ECM5, MRPS17, GCV2, ICY1, CLN1, GAS3,
MRPL44, RPS10B, HOR7, COX7, MRPL33, ADH2, FET4, EGT2, TOS6, PCL1, WSC2, PDR16, PSD1, IBD2, YGP1, AAH1, YPT53, NIS1, SUN4, PBI2, NRM1, MRPL50, RSM19, DSE4, PDR18,
HXT17, HXT11, HPF1, ARG8, YOL131W, NDJ1, PKH2, ADH1, ATP19, ARG1, DDR2, CSI2, HMS1, TOM6, SPP2, IES4, SRL1, YOR268C, SFG1, YOR338W, RPA43, YOR342C, NUD1, AMF1, DIP5,
CLN2, VIK1, ATG41, USV1, FLC1, SVS1, AIM44, FRK1, COX11, HHO1, MOT1, HTC1, SUR1, PMA2, ECM23, IRC15, HST2, MRPS16, SUT2, RPL43A, CLB2, NCE102, GPH1, CLN3, CDC19,
SSA1, YAR062W, YAR066W, YAR068W, CMC2, ECM13, YBL028C, ACH1, ALK2, HTA2, HTB2, HHF1, GAL1, CDS1, SCO1, CHS2, TIP1, BAP2, ALG14, YBR071W, TEC1, AAC3, SRS2, ARG3, PRY1,
TDH1, IRC8

Microarray analysis - wt vs TF overexpression (indirect evidence; Chua 2006, PMID 16880382). Condition: Cells grown in selective medium supplemented with 2% raffinose before induction with 2% galactose for 3 h. Genes positively regulated (52):
ATG14, RTC2, APE3, CIT2, GYP7, PCL9, SES1, PST2, TGL2, NBP2, SEC1, IAT4, DLD3, YAT2, YER079W, FAR7, CUP2, AMS1, BGL2, CRG1, PRM5, PIG2, BNA1, RAD7, IME1,
HOT13, ANR2, TIF1, EMP46, YLR225C, ATG39, COS3, RCH1, ARG7, DIA1, YNL208W, PSY2, YNL146W, FPR1, MLF3, IDP3, PUL4, YNR064C, YNR066C, YNR068C, PFY1, RCN2, GDE1, UIP3, KTD1,
DFP2, IPP1

Microarray analysis - WT vs TF Deletion (indirect evidence; Reimand 2010, PMID 20385592). Strain BY4741; S288C; R1158. Condition: Standard YPD conditions Dataset ewxtracted from The Longhorn Array Database (LAD). Transcription factor gene deletion. Genes positively regulated (215):
MAK5, EXO5, VAC17, YCR050C, YCR099C, NOP14, PCL2, NAT1, NOP1, SNQ2, KIN1, YCF1, SWI5, UME6, HEL2, CFT1, GIC2, SWA2, SVF1, DXO1, RAD23, EDC3, GCD11, TPA1, FCY2,
VHR2, TMT1, YFL068W, MIL1, YFR006W, SMC2, CUP2, RPL9A, NSA1, AFT1, SDS23, MCY1, TIM21, YGR079W, DBF2, YGR117C, ZPR1, YRF1-3, YHL050C, ARG4, ORC6, SET1, YCK1, YHR145C, CRP1,
UTP9, YHR219W, TIM44, BAR1, DSN1, YJL220W, MNN5, PIR5, MTC1, ASF1, GZF3, TAH11, KCH1, BAT2, LOS1, OAC1, RAD27, YKL111C, TFA1, TCD2, TRM2, DPS1, RSC58, MLO50, GIS3,
KIN2, ICT1, CFT2, DIP2, TOS4, MMR1, MCM5, BUD6, SFH1, BUD8, CSR1, VAC14, REH1, DUS3, MAG2, CNA1, SST2, YRF1-4, UTP14, SPT5, CDC5, ARP9, MSN2, MOT3, UTP15,
MUB1, FDO1, EAR1, SPT21, RTP1, HSC82, GYL1, CLN1, DML1, EFR3, SKY1, ERG8, TAF7, RRP5, PEP5, RNA1, RNT1, FCP1, NGL2, HAS1, NIP1, YRF1-6, SKP2, STB1, CLA4,
SEC2, ORC5, FOL1, CRS1, KEX2, SRP1, IPI3, RHO5, KRE33, SPC98, NMA111, DCP2, DMA2, MET4, MKS1, FKH2, YDJ1, SFB2, PUB1, SEC12, DBP6, HRP1, MCH4, PAP2, WSC3,
MSH2, HAL9, MDM20, HST1, RIB2, GAL11, NOP12, TOP1, PET127, EXO1, HIR2, YOR041C, WHI2, ETT1, MSA1, SGO1, CDC21, UFE1, PTC5, VPS17, BFR1, NOC2, RFC1, PAC1, YTM1,
SNU66, GNT1, FRT1, MYO2, YOR342C, REV1, MSC6, GDS1, PRT1, MRS6, NDD1, ATF1, YRF1-7, CLN2, NIP100, MEX67, CDC60, FRK1, TFB2, SYH1, NOG1, SEN54, RGL1, TIM50, LGE1,
YPL044C, SVL3, TRM44, SWI1, PDH1, SEC8, YBL113C, PIN4, NCL1, YPK3, ORC2, UTP18, GYP6, KAR2, YDR365W-B

Microarray analysis - WT vs TF Deletion (indirect evidence; Reimand 2010, PMID 20385592). Strain BY4741; S288C; R1158. Condition: Standard YPD conditions Dataset ewxtracted from The Longhorn Array Database (LAD). Transcription factor gene deletion. Genes negatively regulated (208):
SSE2, YPC1, YBR209W, OM14, THI2, VVS1, FYV5, YCL042W, GLK1, HSP30, RPP1B, ATG20, YDL109C, MRK1, YET3, RPS29B, STP4, NPC2, CPP3, PST1, TPS2, YDR154C, SDH4, PEX10, PMP3,
PHM6, ATP5, HXT7, GRX2, SNA2, SOM1, SDD1, YEL025C, PMP2, GLC3, SEC3, YER010C, KRE29, ERG28, HMF1, RGI1, VTC1, YER079W, SPI1, YER158C, GSY1, IGD1, YGL188C, YBP2, RAD6,
SCW11, STF2, FMP48, COX18, FHN1, TPO2, YGR139W, GPC1, QCR9, YCH1, TRX2, SOL4, RIE1, AIM17, RPL14B, QCR10, PAL2, GEP4, SPL2, YHR140W, COA1, RPL16A, AIM19, MMF1, APQ12,
TIR3, SEC11, NRE1, IRC24, HYR1, QCR8, SNA3, IRC9, PBS2, SAP185, YJL017W, VPS55, CYC1, TMH11, SOD1, TIM8, MST1, ACP1, NNR2, YPK1, CWP2, YKL091C, TMA19, GPX1, RPL14A,
KTR2, PAM17, RNP1, SDH2, HSP104, POM33, EMA19, EMP46, CCW12, YLR140W, TFS1, NCW2, COQ9, SYM1, YLR252W, YLR257W, GSY2, RPS28B, RSO55, YLR297W, TMA10, ORM2, ATG33, GRX8, STP3,
SMC6, COX8, YLR415C, MSC1, NDI1, TSL1, YML084W, ATP18, SPO20, MSS1, RCH1, ISF1, YMR084W, YMR103C, YPK2, PGM2, YMR122C, PKR1, GAT2, YMR181C, GAD1, GOR1, NNR1, YNL184C, YGP1,
FPR1, TOM7, POR1, COX5A, YNL043C, CIT1, MRPS12, YNR066C, CSS3, VPS68, INO4, IZH4, DDR2, RRT8, LDS2, IZH2, TOM6, MCP1, HRK1, TPO4, RDL1, YOR289W, YOR318C, PUT4, ATP15,
YPL247C, RBD2, VMA11, USV1, RTC6, ATG5, YPL142C, MGR2, YPL088W, YDC1, GRX5, ECM23, CIP1, YOP1, YPR044C, NHP6A, YPR053C, PEX22, FLC2, AIM2, ATS1, PAU7, UIP3, KTD1, MST28,
UGA2, YRO2, PRY1, NET1, MPM1, YJL064W, ECM19, YJL114W
